2,2',4,4',5,5'-hexabrominated diphenyl ether
Rattus norvegicus, Comparative Toxicogenomics Database, MeSH C478854

2,2',4,4',5,5'-hexabrominated diphenyl ether results in increased phosphorylation of protein:
- Mapk1, Mapk3 (PMID 20171977)
